MNXR147015: aldehyde oxidase

Reaction: an aldehyde + O2 + H2O = H2O2 + a carboxylate
Not balanced or not checked.
EC numbers: 1.2.3.1 (aldehyde oxidase)

The same reaction in each source database:
- MetaCyc ALDEHYDE-OXIDASE-RXN: dioxygen + H2O + an aldehyde => a carboxylate + hydrogen peroxide + H+
